Set: NEMHAUSER_IAA-AUXIN-TREATMEN_UP
Species: Arabidopsis thaliana
Database: PlantGSEA
Description: Up-regulated genes by IAA (Table 5 PubmedID:15328536)

How growth regulators provoke context-specific signals is a fundamental question in developmental biology. In plants, both auxin and brassinosteroids (BRs) promote cell expansion, and it was thought that they activated this process through independent mechanisms. In this work, we describe a shared auxin:BR pathway required for seedling growth. Genetic, physiological, and genomic analyses demonstrate that response from one pathway requires the function of the other, and that this interdependence does not act at the level of hormone biosynthetic control. Increased auxin levels saturate the BR-stimulated growth response and greatly reduce BR effects on gene expression. Integration of these two pathways is downstream from BES1 and Aux/IAA proteins, the last known regulatory factors acting downstream of each hormone, and is likely to occur directly on the promoters of auxin:BR target genes. We have developed a new approach to identify potential regulatory elements acting in each hormone pathway, as well as in the shared auxin:BR pathway. We show that one element highly overrepresented in the promoters of auxin- and BR-induced genes is responsive to both hormones and requires BR biosynthesis for normal expression. This work fundamentally alters our view of BR and auxin signaling and describes a powerful new approach to identify regulatory elements required for response to specific stimuli.
Authors: Liming Lai and Xijin Ge
Collection: Literature

Genes (330):
AT1G76240, AT1G68620, CPK4, XTR6, HEC1, NHL3, GSTU11, ATAUX2-11, NUDT7, LBD29, AT2G41730, AT3G17090, IAA1, IQD11, HAT2, RAB18, IAA7, AT3G42800, AT2G35290, AT1G13670, AT5G27760, CYP78A7, BRL3, AT1G68810, AT5G12940,
AT5G25170, LBD33, AT5G64250, DGR2, AT2G39130, WRKY6, AT1G69570, AT4G19460, AT1G19020, ATSIK, AT1G07135, HAT3, AT2G32030, SHY2, IAA5, ASL15, SAUR23, RALF1, AT2G21200, BEE2, AT3G50350, ckl10, AT5G67430, AT3G26910, SAUR9,
PHI-1, AT1G43910, AT4G28703, AT1G70550, IAMT1, IAA13, ESE3, MLO4, AT4G35320, BAT1, AT1G29430, HAE, AT1G02360, AGP15, AT2G32210, BDG1, SETH6, LBD18, NHX4, ERF11, AT4G09890, EXPA8, LBD16, MSS3, SUFE2,
AT5G02760, EXPA11, ACS11, PMZ, MAKR6, ACS6, AT2G36220, GH3.1, BHLH32, SQE2, AT1G15010, AT1G59740, AT1G29500, PIP5K1, AT1G17620, AT4G27350, AT1G36940, AT2G32560, AT4G18970, IAA19, AT4G32460, AT3G07010, EXPA1, AT1G29490, AT1G60010,
GH3.17, AT3G26470, AT4G22560, LUP1, BZIP34, XTH18, MAPKKK14, XTH8, AT4G13180, DRT100, AT3G10720, IAA9, IAA2, sks17, AT1G34110, bZIP, SYP121, ACS4, AT4G12410, BSK6, TDR1, CEJ1, IAA11, IAA30, AT1G22810,
AT2G28400, AT3G49220, AT1G22510, AT2G23270, BZIP61, AT1G30820, AT4G17350, RGF6, AT5G64780, AT2G18210, TCH2, AT2G21220, AT3G07000, AT2G37030, AT3G09280, GA20OX1, LBD41, NANA, CSLC04, MAKR4, GA2OX6, CZF1, WRKY40, AT1G23340, AT4G38840,
PUB23, AT5G50760, AUF1, PBP1, CRF3, AT4G37290, BGAL10, AT4G34770, GA20OX2, AT5G48900, BNQ2, AtIPCS2, AT5G50335, AT3G03170, BEN1, RALFL22, AT4G34760, FBS1, SAUR68, AT2G18690, AT3G13000, P1R3, AT4G10150, AT2G24300, PIN3,
SAUR63, NAC062, TCH4, AT1G64405, LEA18, AT4G38820, CYP96A1, PKS4, GT18, AT1G62045, AT3G62110, XTH17, PUB26, AT2G43590, AT5G62280, AT1G72790, ENODL8, AT3G50340, ERF4, KCS1, ACL5, IAA14, GATA23, AT2G41380, sks5,
CPK28, WRKY33, AT5G03490, AT4G39670, SAUR28, SDR5, AT5G48540, AT1G62770, AT1G32690, DFL1, GH3.4, AT1G29660, CKX6, AT3G55840, AGP18, GH9C2, ADT4, IAA29, CNI1, GRP17, IAA6, BUD2, BSK5, ACR7, AT1G09250,
AT5G38710, RGF9, ERF6, EXLA2, AT2G18010, AT5G13400, PUB25, BEE1, BAS1, AT3G13980, FQR1, emb2742, AT2G35880, PIN7, GH3.3, AT3G62630, HMT-1, AT5G41400, SAUR27, AT5G45950, CYP81D8, WES1, AT2G32190, AT5G04980, UGT73B5,
AT2G32580, AT4G32350, SAUR15, AT4G36500, WAT1, MUB4, AT5G47800, CDI, IBH1, AT2G41820, AT3G01490, AT3G50900, XTH33, GPAT3, SYP122, AT5G06930, AT4G38860, TIP, AT5G65610, HAT1, BRI1, AT4G37295, UGT73B4, PDCB4, AT1G69160,
NST-K1, RABA4a, ZF14, EDA21, AT1G60730, AT2G32020, AT4G02410, AT3G23090, AT4G27280, AT5G39580, HB33, AT1G34750, DIC2, AT1G29460, AT3G13430, PRA1.B6, BRH1, AT2G39870, AT4G36010, AT5G10695, AT4G22530, PROT2, SPL13A, AT3G23450, AT1G18810,
RDUF2, AT3G04640, WNK1, SMO1-1, AT1G65920, UGD2, UCP5, ACS8, NPY5, AT4G01110, PERK9, GILP, AT5G66310, AT5G12050, EXLA3, AT2G41640, AT4G04990, AAP6, XTH19, AT5G45280, ST2B, CLE44, NKS1, SDR3, AT5G22860,
AT3G26760, AT5G66080, RABA4B, AGK2, AT3G60260
